EC 2.3.1.234: N(6)-L-threonylcarbamoyladenine synthase (part 2 of 2)

Other names: t6A synthase
Class: Transferases (EC 2.-.-.-) > Acyltransferases (EC 2.3.-.-) > Transferring groups other than amino-acyl groups (EC 2.3.1.-)
Reaction catalysed:
- L-threonylcarbamoyladenylate + adenosine(37) in tRNA = N(6)-L-threonylcarbamoyladenosine(37) in tRNA + AMP + H(+)
Rhea reactions: L-threonylcarbamoyladenylate + adenosine(37) in tRNA = N(6)-L-threonylcarbamoyladenosine(37) in tRNA + AMP + H(+) (RHEA:37059)
Comments:
- The enzyme is involved in the synthesis of N(6)-threonylcarbamoyladenosine(37) in tRNAs, which is found in tRNAs with the anticodon NNU, i.e. tRNA(Ile), tRNA(Thr), tRNA(Asn), tRNA(Lys), tRNA(Ser) and tRNA(Arg).
- Formerly EC 2.6.99.4.
Cofactors recorded on its proteins: Fe(2+) (732), a divalent metal cation (40)

- Methanococcus maripaludis (strain C7 / ATCC BAA-1331): MmarC7_1414 (A6VJ51)
- Methanococcus maripaludis (strain DSM 14266 / JCM 13030 / NBRC 101832 / S2 / LL): MMP0415 (Q6M056)
- Methanococcus vannielii (strain ATCC 35089 / DSM 1224 / JCM 13029 / OCM 148 / SB): Mevan_1404 (A6US28)
- Methanocorpusculum labreanum (strain ATCC 43576 / DSM 4855 / Z): Mlab_0653 (A2SR70)
- Methanoculleus marisnigri (strain ATCC 35101 / DSM 1498 / JR1): Memar_2247 (A3CXS0)
- Methanopyrus kandleri (strain AV19 / DSM 6324 / JCM 9639 / NBRC 100938): kae1 (Q8TVD4)
- Methanosarcina acetivorans (strain ATCC 35395 / DSM 2834 / JCM 12185 / C2A): MA_3705 (Q8TJS2)
- Methanosarcina barkeri (strain Fusaro / DSM 804): Mbar_A0279 (Q46FS9)
- Methanosarcina mazei (strain ATCC BAA-159 / DSM 3647 / Goe1 / Go1 / JCM 11833 / OCM 88) (Methanosarcina frisia): MM_0602 (Q8PZ92)
- Methanosphaera stadtmanae (strain ATCC 43021 / DSM 3091 / JCM 11832 / MCB-3): Msp_0013 (Q2NIA4)
- Methanospirillum hungatei JF-1 (strain ATCC 27890 / DSM 864 / NBRC 100397 / JF-1): Mhun_2868 (Q2FS43)
- Methanothermobacter thermautotrophicus (strain ATCC 29096 / DSM 1053 / JCM 10044 / NBRC 100330 / Delta H) (Methanobacterium thermoautotrophicum): MTH_1425 (O27476)
- Methanothrix thermoacetophila (strain DSM 6194 / JCM 14653 / NBRC 101360 / PT) (Methanosaeta thermophila): kae1 (A0B5S0)
- Methylibium petroleiphilum (strain ATCC BAA-1232 / LMG 22953 / PM1): tsaD (A2SFL8)
- Methylobacillus flagellatus (strain ATCC 51484 / DSM 6875 / VKM B-1610 / KT): tsaD (Q1GYU4)
- Methylobacterium nodulans (strain LMG 21967 / CNCM I-2342 / ORS 2060): tsaD (B8IBT1)
- Methylobacterium sp. (strain 4-46): tsaD (B0UPD3)
- Methylocapsa acidiphila: tsaD (Q2VNJ2)
- Methylocella silvestris (strain DSM 15510 / CIP 108128 / LMG 27833 / NCIMB 13906 / BL2): tsaD (B8EJI6)
- Methylococcus capsulatus (strain ATCC 33009 / NCIMB 11132 / Bath): tsaD (Q602S1)
- Methylorubrum extorquens (strain CM4 / NCIMB 13688) (Methylobacterium extorquens): tsaD (B7KZD5)
- Methylorubrum extorquens (strain PA1) (Methylobacterium extorquens): tsaD (A9W0N8)
- Methylorubrum populi (strain ATCC BAA-705 / NCIMB 13946 / BJ001) (Methylobacterium populi): tsaD (B1Z700)
- Microcystis aeruginosa (strain NIES-843 / IAM M-2473): tsaD (B0JJJ4)
- Moorella thermoacetica (strain ATCC 39073 / JCM 9320): tsaD (Q2RGJ3)
- Mus musculus (Mouse): Osgep (Q8BWU5), Osgepl1 (Q6PEB4)
- Mycobacterium avium (strain 104): tsaD (A0QKR4)
- Mycobacterium bovis (strain ATCC BAA-935 / AF2122/97): tsaD (P65802)
- Mycobacterium bovis (strain BCG / Pasteur 1173P2): tsaD (A1KPB0)
- Mycobacterium bovis (strain BCG / Tokyo 172 / ATCC 35737 / TMC 1019): tsaD (C1AHN2)
- Mycobacterium leprae (strain TN): tsaD (P37969)
- Mycobacterium sp. (strain JLS): tsaD (A3PVQ4)
- Mycobacterium sp. (strain KMS): tsaD (A1UC23)
- Mycobacterium sp. (strain MCS): tsaD (Q1BCX0)
- Mycobacterium tuberculosis (strain ATCC 25177 / H37Ra): tsaD (A5U894)
- Mycobacterium tuberculosis (strain ATCC 25618 / H37Rv): tsaD (P9WHT7)
- Mycobacterium tuberculosis (strain CDC 1551 / Oshkosh): tsaD (P9WHT6)
- Mycobacterium ulcerans (strain Agy99): tsaD (A0PME7)
- Mycobacteroides abscessus (strain ATCC 19977 / DSM 44196 / CCUG 20993 / CIP 104536 / JCM 13569 / NCTC 13031 / TMC 1543 / L948) (Mycobacterium abscessus): tsaD (B1MG63)
- Mycolicibacterium gilvum (strain PYR-GCK) (Mycobacterium gilvum (strain PYR-GCK)): tsaD (A4TEN0)
- Mycolicibacterium paratuberculosis (strain ATCC BAA-968 / K-10) (Mycobacterium paratuberculosis): tsaD (Q73S13)
- Mycolicibacterium smegmatis (strain ATCC 700084 / mc(2)155) (Mycobacterium smegmatis): tsaD (A0QSS1)
- Mycolicibacterium vanbaalenii (strain DSM 7251 / JCM 13017 / BCRC 16820 / KCTC 9966 / NRRL B-24157 / PYR-1) (Mycobacterium vanbaalenii): tsaD (A1T571)
- Mycoplasma capricolum subsp. capricolum (strain California kid / ATCC 27343 / NCTC 10154): tsaD (Q2SR45)
- Mycoplasma mobile (strain ATCC 43663 / 163K / NCTC 11711) (Mesomycoplasma mobile): tsaD (Q6KIG0)
- Mycoplasmoides gallisepticum (strain R(low / passage 15 / clone 2)) (Mycoplasma gallisepticum): tsaD (Q7NB15)
- Mycoplasmoides genitalium (strain ATCC 33530 / DSM 19775 / NCTC 10195 / G37) (Mycoplasma genitalium): tsaD (P47292)
- Mycoplasmoides pneumoniae (strain ATCC 29342 / M129 / Subtype 1) (Mycoplasma pneumoniae): tsaD (P75055)
- Mycoplasmopsis agalactiae (strain NCTC 10123 / CIP 59.7 / PG2) (Mycoplasma agalactiae): tsaD (A5IYB2)
- Mycoplasmopsis pulmonis (strain UAB CTIP) (Mycoplasma pulmonis): tsaD (Q98R92)
- Mycoplasmopsis synoviae (strain 53) (Mycoplasma synoviae): tsaD (Q4A734)
- Nanoarchaeum equitans (strain Kin4-M): kae1 (Q74M58)
- Natronomonas pharaonis (strain ATCC 35678 / DSM 2160 / CIP 103997 / JCM 8858 / NBRC 14720 / NCIMB 2260 / Gabara) (Halobacterium pharaonis): NP_5070A (Q3IMN2)
- Nautilia profundicola (strain ATCC BAA-1463 / DSM 18972 / AmH): tsaD (B9L7R7)
- Neisseria gonorrhoeae (strain ATCC 700825 / FA 1090): tsaD (Q5FAC2)
- Neisseria gonorrhoeae (strain NCCP11945): tsaD (B4RQ33)
- Neisseria meningitidis: tsaD (Q30BK9)
- Neisseria meningitidis serogroup A / serotype 4A (strain DSM 15465 / Z2491): tsaD (A1IQ95)
- Neisseria meningitidis serogroup B (strain ATCC BAA-335 / MC58): tsaD (Q9JY06)
- Neisseria meningitidis serogroup C / serotype 2a (strain ATCC 700532 / DSM 15464 / FAM18): tsaD (A1KS96)
- Nematostella vectensis (Starlet sea anemone): osgep (A7SXZ6)
- Neurospora crassa (strain ATCC 24698 / 74-OR23-1A / CBS 708.71 / DSM 1257 / FGSC 987): gpe-1 (Q7S745)
- Nitratidesulfovibrio vulgaris (strain ATCC 29579 / DSM 644 / CCUG 34227 / NCIMB 8303 / VKM B-1760 / Hildenborough) (Desulfovibrio vulgaris): tsaD (Q72B00)
- Nitratidesulfovibrio vulgaris (strain DP4) (Desulfovibrio vulgaris): tsaD (A1VD24)
- Nitratiruptor sp. (strain SB155-2): tsaD (A6Q5L0)
- Nitrobacter hamburgensis (strain DSM 10229 / NCIMB 13809 / X14): tsaD (Q1QQP6)
- Nitrobacter winogradskyi (strain ATCC 25391 / DSM 10237 / CIP 104748 / NCIMB 11846 / Nb-255): tsaD (Q3SVF4)
- Nitrosococcus oceani (strain ATCC 19707 / BCRC 17464 / JCM 30415 / NCIMB 11848 / C-107): tsaD (Q3JF13)
- Nitrosomonas europaea (strain ATCC 19718 / CIP 103999 / KCTC 2705 / NBRC 14298): tsaD (Q82XN2)
- Nitrosomonas eutropha (strain DSM 101675 / C91 / Nm57): tsaD (Q0AJ91)
- Nitrosospira multiformis (strain ATCC 25196 / NCIMB 11849 / C 71): tsaD (Q2Y7B6)
- Nocardia farcinica (strain IFM 10152): tsaD (Q5Z1G2)
- Nocardioides sp. (strain ATCC BAA-499 / JS614): tsaD (A1SMX2)
- Nostoc punctiforme (strain ATCC 29133 / PCC 73102): tsaD (B2J588)
- Nostoc sp. (strain PCC 7120 / SAG 25.82 / UTEX 2576): tsaD (Q8Z0I6)
- Novosphingobium aromaticivorans (strain ATCC 700278 / DSM 12444 / CCUG 56034 / CIP 105152 / NBRC 16084 / F199): tsaD (Q2G4K2)
- Oceanobacillus iheyensis (strain DSM 14371 / CIP 107618 / JCM 11309 / KCTC 3954 / HTE831): tsaD (Q8ESI6)
- Oenococcus oeni (strain ATCC BAA-331 / PSU-1): tsaD (Q04E61)
- Oleidesulfovibrio alaskensis (strain ATCC BAA-1058 / DSM 17464 / G20) (Desulfovibrio alaskensis): tsaD (Q30ZN1)
- Onion yellows phytoplasma (strain OY-M): tsaD (Q6YPZ6)
- Orientia tsutsugamushi (strain Boryong) (Rickettsia tsutsugamushi): tsaD (A5CE49)
- Orientia tsutsugamushi (strain Ikeda) (Rickettsia tsutsugamushi): tsaD (B3CRT6)
- Paenarthrobacter aurescens (strain TC1): tsaD (A1R8N0)
- Paraburkholderia phymatum (strain DSM 17167 / CIP 108236 / LMG 21445 / STM815) (Burkholderia phymatum): tsaD (B2JP66)
- Paraburkholderia xenovorans (strain LB400): tsaD (Q13RW9)
- Paracidovorax citrulli (strain AAC00-1) (Acidovorax citrulli): tsaD (A1TP41)
- Paracoccus denitrificans (strain Pd 1222): tsaD (A1B3J6)
- Paramagnetospirillum magneticum (strain ATCC 700264 / AMB-1) (Magnetospirillum magneticum): tsaD (Q2VYV2)
- Parastagonospora nodorum (strain SN15 / ATCC MYA-4574 / FGSC 10173) (Glume blotch fungus) (Phaeosphaeria nodorum): KAE1 (Q0TVK3)
- Parasynechococcus marenigrum (strain WH8102): tsaD (Q7U573)
- Pectobacterium atrosepticum (strain SCRI 1043 / ATCC BAA-672) (Erwinia carotovora subsp. atroseptica): tsaD (Q6D9D3)
- Pectobacterium carotovorum subsp. carotovorum (strain PC1): tsaD (C6DKG9)
- Pediococcus pentosaceus (strain ATCC 25745 / CCUG 21536 / LMG 10740 / 183-1w): tsaD (Q03E69)
- Pelagibacter ubique (strain HTCC1062): tsaD (Q4FNV6)
- Pelobacter propionicus (strain DSM 2379 / NBRC 103807 / OttBd1): tsaD (A1ARX8)
- Pelodictyon phaeoclathratiforme (strain DSM 5477 / BU-1): tsaD (B4SBN2)
- Persephonella marina (strain DSM 14350 / EX-H1): tsaD (C0QTG9)
- Phocaeicola vulgatus (strain ATCC 8482 / DSM 1447 / JCM 5826 / CCUG 4940 / NBRC 14291 / NCTC 11154) (Bacteroides vulgatus): tsaD (A6L5E2)
- Photobacterium profundum (strain SS9): tsaD (Q6LV10)
- Photorhabdus laumondii subsp. laumondii (strain DSM 15139 / CIP 105565 / TT01) (Photorhabdus luminescens subsp. laumondii): tsaD (Q7N0B6)
- Phytoplasma australiense: tsaD (B1V8Z6)
- Phytoplasma mali (strain AT): tsaD (B3R0M3)
- Picosynechococcus sp. (strain ATCC 27264 / PCC 7002 / PR-6) (Agmenellum quadruplicatum): tsaD (B1XJF0)
- Picrophilus torridus (strain ATCC 700027 / DSM 9790 / JCM 10055 / NBRC 100828 / KAW 2/3): PTO0374 (Q6L243)
- Polaromonas naphthalenivorans (strain CJ2): tsaD (A1VM52)
- Polaromonas sp. (strain JS666 / ATCC BAA-500): tsaD (Q127W3)
- Polynucleobacter asymbioticus (strain DSM 18221 / CIP 109841 / QLW-P1DMWA-1) (Polynucleobacter necessarius subsp. asymbioticus): tsaD (A4SZK1)
- Polynucleobacter necessarius subsp. necessarius (strain STIR1): tsaD (B1XVZ2)
- Porphyromonas gingivalis (strain ATCC BAA-308 / W83): tsaD (Q7MU42)
- Prochlorococcus marinus (strain AS9601): tsaD (A2BPV2)
- Prochlorococcus marinus (strain MIT 9215): tsaD (A8G3I5)
- Prochlorococcus marinus (strain MIT 9301): tsaD (A3PBJ3)
- Prochlorococcus marinus (strain MIT 9303): tsaD (A2C7G2)
- Prochlorococcus marinus (strain MIT 9312): tsaD (Q31C64)
- Prochlorococcus marinus (strain MIT 9313): tsaD (Q7V660)
- Prochlorococcus marinus (strain MIT 9515): tsaD (A2BVD2)
- Prochlorococcus marinus (strain NATL1A): tsaD (A2C0S7)
- Prochlorococcus marinus (strain NATL2A): tsaD (Q46GV3)
- Prochlorococcus marinus (strain SARG / CCMP1375 / SS120): tsaD (Q7VDB5)
- Prochlorococcus marinus subsp. pastoris (strain CCMP1986 / NIES-2087 / MED4): tsaD (Q7V2K6)
- Prosthecochloris aestuarii (strain DSM 271 / SK 413): tsaD (B4S5Q4)
- Proteus mirabilis (strain HI4320): tsaD (B4EW57)
- Protochlamydia amoebophila (strain UWE25): tsaD (Q6MD07)
- Pseudoalteromonas translucida (strain TAC 125): tsaD (Q3IHX1)
- Pseudomonas aeruginosa (strain ATCC 15692 / DSM 22644 / CIP 104116 / JCM 14847 / LMG 12228 / 1C / PRS 101 / PAO1): tsaD (Q9I5V7)
- Pseudomonas aeruginosa (strain LESB58): tsaD (B7V4G6)
- Pseudomonas aeruginosa (strain UCBPP-PA14): tsaD (Q02TI3)
- Pseudomonas entomophila (strain DSM 28517 / CCUG 61470 / CECT 7985 / L48): tsaD (Q1IG31)
- Pseudomonas fluorescens (strain ATCC BAA-477 / NRRL B-23932 / Pf-5): tsaD (Q4K4W4)
- Pseudomonas fluorescens (strain Pf0-1): tsaD (Q3K5S1)
- Pseudomonas fluorescens (strain SBW25): tsaD (C3K338)
- Pseudomonas paraeruginosa (strain DSM 24068 / PA7) (Pseudomonas aeruginosa (strain PA7)): tsaD (A6UZ83)
- Pseudomonas putida (strain ATCC 47054 / DSM 6125 / CFBP 8728 / NCIMB 11950 / KT2440): tsaD (Q88QU6)
- Pseudomonas putida (strain ATCC 700007 / DSM 6899 / JCM 31910 / BCRC 17059 / LMG 24140 / F1): tsaD (A5VXI4)
- Pseudomonas putida (strain GB-1): tsaD (B0KJ82)
- Pseudomonas putida (strain W619): tsaD (B1JDY5)
- Pseudomonas savastanoi pv. phaseolicola (strain 1448A / Race 6) (Pseudomonas syringae pv. phaseolicola (strain 1448A / Race 6)): tsaD (Q48NU8)
- Pseudomonas syringae pv. syringae (strain B728a): tsaD (Q4ZMF4)
- Pseudomonas syringae pv. tomato (strain ATCC BAA-871 / DC3000): tsaD (Q88A57)
- Psychrobacter arcticus (strain DSM 17307 / VKM B-2377 / 273-4): tsaD (Q4FV71)
- Psychrobacter cryohalolentis (strain ATCC BAA-1226 / DSM 17306 / VKM B-2378 / K5): tsaD (Q1QE85)
- Psychrobacter sp. (strain PRwf-1): tsaD (A5WCC7)
- Psychromonas ingrahamii (strain DSM 17664 / CCUG 51855 / 37): tsaD (A1SRR5)
- Pyrobaculum aerophilum (strain ATCC 51768 / DSM 7523 / JCM 9630 / CIP 104966 / NBRC 100827 / IM2): kae1 (Q8ZV67)
- Pyrobaculum arsenaticum (strain DSM 13514 / JCM 11321 / PZ6): kae1 (A4WKT1)
- Pyrobaculum calidifontis (strain DSM 21063 / JCM 11548 / VA1): kae1 (A3MSX6)
- Pyrobaculum islandicum (strain DSM 4184 / JCM 9189 / GEO3): kae1 (A1RVQ8)
- Pyrobaculum neutrophilum (strain DSM 2338 / JCM 9278 / NBRC 100436 / V24Sta) (Thermoproteus neutrophilus): kae1 (B1Y8P8)
- Pyrococcus abyssi (strain GE5 / Orsay): kae1 (Q9UXT7)
- Pyrococcus furiosus (strain ATCC 43587 / DSM 3638 / JCM 8422 / Vc1): kae1 (Q8U4B6)
- Pyrococcus horikoshii (strain ATCC 700860 / DSM 12428 / JCM 9974 / NBRC 100139 / OT-3): kae1 (O57716)
- Ralstonia nicotianae (strain ATCC BAA-1114 / GMI1000) (Ralstonia solanacearum): tsaD (Q8XX97)
- Ralstonia pickettii (strain 12J): tsaD (B2U928)
- Rattus norvegicus (Rat): Osgep (Q9WVS2), Osgepl1 (Q4V7F3)
- Rhizobium etli (strain ATCC 51251 / DSM 11541 / JCM 21823 / NBRC 15573 / CFN 42): tsaD (Q2K3D7)
- Rhizobium etli (strain CIAT 652): tsaD (B3PQA4)
- Rhizobium johnstonii (strain DSM 114642 / LMG 32736 / 3841) (Rhizobium leguminosarum bv. viciae): tsaD (Q1MAQ8)
- Rhizobium leguminosarum bv. trifolii (strain WSM2304): tsaD (B5ZTC5)
- Rhizobium meliloti (strain 1021) (Ensifer meliloti) (Sinorhizobium meliloti): tsaD (Q92LH8)
- Rhizobium rhizogenes (strain K84 / ATCC BAA-868) (Agrobacterium radiobacter): tsaD (B9JCG8)
- Rhodococcus jostii (strain RHA1): tsaD (Q0S3C4)
- Rhodopirellula baltica (strain DSM 10527 / NCIMB 13988 / SH1): tsaD (Q7UM42)
- Rhodopseudomonas palustris (strain ATCC BAA-98 / CGA009): tsaD (Q6ND54)
- Rhodopseudomonas palustris (strain BisA53): tsaD (Q07VK8)
- Rhodopseudomonas palustris (strain BisB18): tsaD (Q21DB1)
- Rhodopseudomonas palustris (strain BisB5): tsaD (Q13DY1)
- Rhodopseudomonas palustris (strain HaA2): tsaD (Q2J3D4)
- Rhodopseudomonas palustris (strain TIE-1): tsaD (B3Q867)
- Rhodospirillum rubrum (strain ATCC 11170 / ATH 1.1.1 / DSM 467 / LMG 4362 / NCIMB 8255 / S1): tsaD (Q2RND2)
- Rickettsia africae (strain ESF-5): tsaD (C3PM69)
- Rickettsia akari (strain Hartford): tsaD (A8GM49)
- Rickettsia bellii (strain OSU 85-389): tsaD (A8GU95)
- Rickettsia bellii (strain RML369-C): tsaD (Q1RH23)
- Rickettsia canadensis (strain McKiel): tsaD (A8EXA5)
- Rickettsia conorii (strain ATCC VR-613 / Malish 7): tsaD (Q92JK6)
- Rickettsia felis (strain ATCC VR-1525 / URRWXCal2) (Rickettsia azadi): tsaD (Q4UN61)
- Rickettsia massiliae (strain Mtu5): tsaD (A8F0E3)
- Rickettsia peacockii (strain Rustic): tsaD (C4K157)
- Rickettsia prowazekii (strain Madrid E): tsaD (Q9ZEA8)
- Rickettsia rickettsii (strain Iowa): tsaD (B0BVX7)
- Rickettsia rickettsii (strain Sheila Smith): tsaD (A8GQJ1)
- Rickettsia typhi (strain ATCC VR-144 / Wilmington): tsaD (Q68XR3)
- Riemerella anatipestifer (Moraxella anatipestifer): tsaD (Q9F0V0)
- Rippkaea orientalis (strain PCC 8801 / RF-1) (Cyanothece sp. (strain PCC 8801)): tsaD (B7K087)
- Roseobacter denitrificans (strain ATCC 33942 / OCh 114) (Erythrobacter sp. (strain OCh 114)) (Roseobacter denitrificans): tsaD (Q16CW3)
- Ruegeria pomeroyi (strain ATCC 700808 / DSM 15171 / DSS-3) (Silicibacter pomeroyi): tsaD (Q5LLR7)
- Ruegeria sp. (strain TM1040) (Silicibacter sp.): tsaD (Q1GCQ5)
- Ruthia magnifica subsp. Calyptogena magnifica: tsaD (A1AXM9)
- Saccharolobus islandicus (strain L.S.2.15 / Lassen #1) (Sulfolobus islandicus): kae1 (C3MQY4)
- Saccharolobus islandicus (strain M.14.25 / Kamchatka #1) (Sulfolobus islandicus): kae1 (C3MWX2)
- Saccharolobus islandicus (strain M.16.27) (Sulfolobus islandicus): kae1 (C3N6N9)
- Saccharolobus islandicus (strain M.16.4 / Kamchatka #3) (Sulfolobus islandicus): kae1 (C4KIB0)
- Saccharolobus islandicus (strain Y.G.57.14 / Yellowstone #1) (Sulfolobus islandicus): kae1 (C3N752)
- Saccharolobus islandicus (strain Y.N.15.51 / Yellowstone #2) (Sulfolobus islandicus): kae1 (C3NGI3)
- Saccharolobus solfataricus (strain ATCC 35092 / DSM 1617 / JCM 11322 / P2) (Sulfolobus solfataricus): kae1 (Q97ZY8)
- Saccharomyces cerevisiae (strain ATCC 204508 / S288c) (Baker's yeast): KAE1 (P36132), QRI7 (P43122)
- Saccharophagus degradans (strain 2-40 / ATCC 43961 / DSM 17024): tsaD (Q21MU7)
- Salinibacter ruber (strain DSM 13855 / M31): tsaD (Q2RZI8)
- Salmonella agona (strain SL483): tsaD (B5F6A4)
- Salmonella arizonae (strain ATCC BAA-731 / CDC346-86 / RSK2980): tsaD (A9MPV5)
- Salmonella choleraesuis (strain SC-B67): tsaD (Q57JQ1)
- Salmonella dublin (strain CT_02021853): tsaD (B5FHU3)
- Salmonella enteritidis PT4 (strain P125109): tsaD (B5QZ44)
- Salmonella gallinarum (strain 287/91 / NCTC 13346): tsaD (B5REG6)
- Salmonella heidelberg (strain SL476): tsaD (B4TI59)
- Salmonella newport (strain SL254): tsaD (B4T678)
- Salmonella paratyphi A (strain AKU_12601): tsaD (B5BG20)
- Salmonella paratyphi A (strain ATCC 9150 / SARB42): tsaD (Q5PKX9)
- Salmonella paratyphi B (strain ATCC BAA-1250 / SPB7): tsaD (A9N5Y7)
- Salmonella paratyphi C (strain RKS4594): tsaD (C0PYY1)
- Salmonella schwarzengrund (strain CVM19633): tsaD (B4TVU2)
- Salmonella typhi: tsaD (Q8Z3M6)
- Salmonella typhimurium (strain LT2 / SGSC1412 / ATCC 700720): tsaD (P40731)
- Schizosaccharomyces pombe (strain 972 / ATCC 24843) (Fission yeast): pgp2 (O94637), pgp1 (O94710)
- Serratia proteamaculans (strain 568): tsaD (A8GJV1)
- Shewanella amazonensis (strain ATCC BAA-1098 / SB2B): tsaD (A1S3S8)
- Shewanella baltica (strain OS155 / ATCC BAA-1091): tsaD (A3D1Q4)
- Shewanella baltica (strain OS185): tsaD (A6WKK4)
- Shewanella baltica (strain OS195): tsaD (A9L5I3)
- Shewanella baltica (strain OS223): tsaD (B8EBV5)
- Shewanella denitrificans (strain OS217 / ATCC BAA-1090 / DSM 15013): tsaD (Q12KB7)
- Shewanella halifaxensis (strain HAW-EB4): tsaD (B0TIN7)
- Shewanella loihica (strain ATCC BAA-1088 / PV-4): tsaD (A3QBM3)
- Shewanella oneidensis (strain ATCC 700550 / JCM 31522 / CIP 106686 / LMG 19005 / NCIMB 14063 / MR-1): tsaD (Q8EHD6)
- Shewanella pealeana (strain ATCC 700345 / ANG-SQ1): tsaD (A8H152)
- Shewanella piezotolerans (strain WP3 / JCM 13877): tsaD (B8CJF1)
- Shewanella putrefaciens (strain CN-32 / ATCC BAA-453): tsaD (A4Y4F3)
- Shewanella sediminis (strain HAW-EB3): tsaD (A8FS64)
- Shewanella sp. (strain ANA-3): tsaD (A0KZT8)
- Shewanella sp. (strain MR-4): tsaD (Q0HG42)
- Shewanella sp. (strain MR-7): tsaD (Q0HSD5)
- Shewanella woodyi (strain ATCC 51908 / MS32): tsaD (B1KHE2)
- Shigella boydii serotype 18 (strain CDC 3083-94 / BS512): tsaD (B2U1G7)
- Shigella boydii serotype 4 (strain Sb227): tsaD (Q31WX0)
- Shigella dysenteriae serotype 1 (strain Sd197): tsaD (Q32BQ3)
- Shigella flexneri: tsaD (Q83Q42)
- Shigella flexneri serotype 5b (strain 8401): tsaD (Q0T0J9)
- Shigella sonnei (strain Ss046): tsaD (Q3YXH9)
- Shouchella clausii (strain KSM-K16) (Alkalihalobacillus clausii): tsaD (Q5WJP5)
- Sinorhizobium medicae (strain WSM419) (Ensifer medicae): tsaD (A6UDR4)
- Sodalis glossinidius (strain morsitans): tsaD (Q2NWE6)
- Solibacter usitatus (strain Ellin6076): tsaD (Q01TA4)
- Solidesulfovibrio magneticus (strain ATCC 700980 / DSM 13731 / RS-1) (Desulfovibrio magneticus): tsaD (C4XSD3)
- Sorangium cellulosum (strain So ce56) (Polyangium cellulosum (strain So ce56)): tsaD (A9FDL0)
- Sphingopyxis alaskensis (strain DSM 13593 / LMG 18877 / RB2256) (Sphingomonas alaskensis): tsaD (Q1GP42)
- Staphylococcus aureus (strain COL): tsaD (Q5HEF2)
- Staphylococcus aureus (strain JH1): tsaD (A6U3D4)
- Staphylococcus aureus (strain JH9): tsaD (A5IUJ5)
- Staphylococcus aureus (strain MRSA252): tsaD (Q6GF23)
- Staphylococcus aureus (strain MSSA476): tsaD (Q6G7Q8)
- Staphylococcus aureus (strain MW2): tsaD (Q8NVJ5)
- Staphylococcus aureus (strain Mu3 / ATCC 700698): tsaD (A7X4L9)
- Staphylococcus aureus (strain Mu50 / ATCC 700699): tsaD (Q99SK3)
- Staphylococcus aureus (strain N315): tsaD (Q7A4H8)
- Staphylococcus aureus (strain NCTC 8325 / PS 47): tsaD (Q2FWL2)
- Staphylococcus aureus (strain Newman): tsaD (A6QIP6)
- Staphylococcus aureus (strain USA300 / TCH1516): tsaD (A8Z4V2)
- Staphylococcus aureus (strain USA300): tsaD (Q2FF75)
- Staphylococcus aureus (strain bovine RF122 / ET3-1): tsaD (Q2YUG0)
- Staphylococcus carnosus (strain TM300): tsaD (B9DML1)
- Staphylococcus epidermidis (strain ATCC 12228 / FDA PCI 1200): tsaD (Q8CNL9)
- Staphylococcus epidermidis (strain ATCC 35984 / DSM 28319 / BCRC 17069 / CCUG 31568 / BM 3577 / RP62A): tsaD (Q5HMG7)
- Staphylococcus haemolyticus (strain JCSC1435): tsaD (Q4L7T2)
- Staphylococcus saprophyticus subsp. saprophyticus (strain ATCC 15305 / DSM 20229 / NCIMB 8711 / NCTC 7292 / S-41): tsaD (Q49Z04)
- Staphylothermus marinus (strain ATCC 43588 / DSM 3639 / JCM 9404 / F1): kae1 (A3DMS9)
- Stenotrophomonas maltophilia (strain K279a): tsaD (B2FK06)
- Stenotrophomonas maltophilia (strain R551-3): tsaD (B4SHI9)
- Streptococcus agalactiae serotype III (strain NEM316): tsaD (Q8E3F9)
- Streptococcus agalactiae serotype Ia (strain ATCC 27591 / A909 / CDC SS700): tsaD (Q3JZC7)
- Streptococcus agalactiae serotype V (strain ATCC BAA-611 / 2603 V/R): tsaD (Q8DXT9)
- Streptococcus equi subsp. equi (strain 4047): tsaD (C0M9J5)
- Streptococcus equi subsp. zooepidemicus (strain H70): tsaD (C0MER2)
- Streptococcus equi subsp. zooepidemicus (strain MGCS10565): tsaD (B4U0X7)
- Streptococcus gordonii (strain Challis / ATCC 35105 / BCRC 15272 / CH1 / DL1 / V288): tsaD (A8AUT2)
- Streptococcus mutans serotype c (strain ATCC 700610 / UA159): tsaD (Q8DVT0)
- Streptococcus pneumoniae (strain 70585): tsaD (C1CAF6)
- Streptococcus pneumoniae (strain ATCC 700669 / Spain 23F-1): tsaD (B8ZK13)
- Streptococcus pneumoniae (strain ATCC BAA-255 / R6): tsaD (Q8DRH2)
- Streptococcus pneumoniae (strain CGSP14): tsaD (B2IRL3)
- Streptococcus pneumoniae (strain Hungary19A-6): tsaD (B1I843)
- Streptococcus pneumoniae (strain JJA): tsaD (C1CBV0)
- Streptococcus pneumoniae (strain P1031): tsaD (C1CI40)
- Streptococcus pneumoniae (strain Taiwan19F-14): tsaD (C1CP14)
- Streptococcus pneumoniae serotype 19F (strain G54): tsaD (B5E614)
- Streptococcus pneumoniae serotype 2 (strain D39 / NCTC 7466): tsaD (Q04MU2)
- Streptococcus pneumoniae serotype 4 (strain ATCC BAA-334 / TIGR4): tsaD (Q97T27)
- Streptococcus pyogenes serotype M1: tsaD (Q99Y46)
- Streptococcus pyogenes serotype M12 (strain MGAS2096): tsaD (Q1J9Z2)
- Streptococcus pyogenes serotype M12 (strain MGAS9429): tsaD (Q1JK40)
- Streptococcus pyogenes serotype M18 (strain MGAS8232): tsaD (Q8NZG7)
- Streptococcus pyogenes serotype M2 (strain MGAS10270): tsaD (Q1JF32)
- Streptococcus pyogenes serotype M28 (strain MGAS6180): tsaD (Q48RG7)
- Streptococcus pyogenes serotype M3 (strain ATCC BAA-595 / MGAS315): tsaD (P0DD28)
- Streptococcus pyogenes serotype M3 (strain SSI-1): tsaD (P0DD29)
- Streptococcus pyogenes serotype M4 (strain MGAS10750): tsaD (Q1J4Y7)
- Streptococcus pyogenes serotype M49 (strain NZ131): tsaD (B5XIE3)
- Streptococcus pyogenes serotype M5 (strain Manfredo): tsaD (A2RCM9)
- Streptococcus pyogenes serotype M6 (strain ATCC BAA-946 / MGAS10394): tsaD (Q5XA26)
- Streptococcus sanguinis (strain SK36): tsaD (A3CKS0)
- Streptococcus suis (strain 05ZYH33): tsaD (A4VSP7)
- Streptococcus suis (strain 98HAH33): tsaD (A4VYZ0)
- Streptococcus thermophilus (strain ATCC BAA-250 / LMG 18311): tsaD (Q5M2N7)
- Streptococcus thermophilus (strain ATCC BAA-491 / LMD-9): tsaD (Q03IT6)
- Streptococcus thermophilus (strain CNRZ 1066): tsaD (Q5LY32)
- Streptococcus uberis (strain ATCC BAA-854 / 0140J): tsaD (B9DVQ7)
- Streptomyces avermitilis (strain ATCC 31267 / DSM 46492 / JCM 5070 / NBRC 14893 / NCIMB 12804 / NRRL 8165 / MA-4680): tsaD (Q82DK2)
- Streptomyces coelicolor (strain ATCC BAA-471 / A3(2) / M145): tsaD (O86793)
- Stutzerimonas stutzeri (strain A1501) (Pseudomonas stutzeri): tsaD (A4VHG9)
- Sulfolobus acidocaldarius (strain ATCC 33909 / DSM 639 / JCM 8929 / NBRC 15157 / NCIMB 11770): kae1 (Q4JAG1)
- Sulfurihydrogenibium sp. (strain YO3AOP1): tsaD (B2V910)
- Sulfurimonas denitrificans (strain ATCC 33889 / DSM 1251) (Thiomicrospira denitrificans (strain ATCC 33889 / DSM 1251)): tsaD (Q30UB9)
- Sulfurisphaera tokodaii (strain DSM 16993 / JCM 10545 / NBRC 100140 / 7) (Sulfolobus tokodaii): kae1 (Q975Q7)
- Sulfurovum sp. (strain NBC37-1): tsaD (A6Q6J3)
- Symbiobacterium thermophilum (strain DSM 24528 / JCM 14929 / IAM 14863 / T): tsaD (Q67K94)
- Synechococcus sp. (strain CC9311): tsaD (Q0I865)
- Synechococcus sp. (strain CC9605): tsaD (Q3ALX3)
- Synechococcus sp. (strain CC9902): tsaD (Q3AWM4)
- Synechococcus sp. (strain JA-2-3B'a(2-13)) (Cyanobacteria bacterium Yellowstone B-Prime): tsaD (Q2JI25)
- Synechococcus sp. (strain JA-3-3Ab) (Cyanobacteria bacterium Yellowstone A-Prime): tsaD (Q2JXG9)
- Synechococcus sp. (strain WH7803): tsaD (A5GMV4)
- Synechocystis sp. (strain ATCC 27184 / PCC 6803 / Kazusa): tsaD (P74034)
- Syntrophobacter fumaroxidans (strain DSM 10017 / MPOB): tsaD (A0LNI2)
- Syntrophomonas wolfei subsp. wolfei (strain DSM 2245B / Goettingen): tsaD (Q0AVU0)
- Syntrophotalea carbinolica (strain DSM 2380 / NBRC 103641 / GraBd1) (Pelobacter carbinolicus): tsaD (Q3A3G6)
- Syntrophus aciditrophicus (strain SB): tsaD (Q2LSP8)
- Teredinibacter turnerae (strain ATCC 39867 / T7901): tsaD (C5BPQ9)
- Thermobifida fusca (strain YX): tsaD (Q47LN7)
- Thermococcus gammatolerans (strain DSM 15229 / JCM 11827 / EJ3): kae1 (C5A3G1)
- Thermococcus kodakarensis (strain ATCC BAA-918 / JCM 12380 / KOD1) (Pyrococcus kodakaraensis (strain KOD1)): kae1 (Q5JEW3)
- Thermococcus onnurineus (strain NA1): kae1 (B6YUD9)
- Thermococcus sibiricus (strain DSM 12597 / MM 739): kae1 (C6A5J5)
- Thermodesulfovibrio yellowstonii (strain ATCC 51303 / DSM 11347 / YP87): tsaD (B5YKX4)
- Thermofilum pendens (strain DSM 2475 / Hrk 5): kae1 (A1RXD1)
- Thermomicrobium roseum (strain ATCC 27502 / DSM 5159 / P-2): tsaD (B9KXJ0)
- Thermoplasma acidophilum (strain ATCC 25905 / DSM 1728 / JCM 9062 / NBRC 15155 / AMRC-C165): Ta0324 (Q9HLA5)
- Thermoplasma volcanium (strain ATCC 51530 / DSM 4299 / JCM 9571 / NBRC 15438 / GSS1): TV1299 (Q978W6)
- Thermosipho africanus (strain TCF52B): tsaD (B7IGB4)
- Thermosipho melanesiensis (strain DSM 12029 / CIP 104789 / BI429): tsaD (A6LKP0)
- Thermosynechococcus vestitus (strain NIES-2133 / IAM M-273 / BP-1): tsaD (Q8DLI9)
- Thermotoga maritima (strain ATCC 43589 / DSM 3109 / JCM 10099 / NBRC 100826 / MSB8): tsaD (Q9WXZ2)
- Thermotoga neapolitana (strain ATCC 49049 / DSM 4359 / NBRC 107923 / NS-E): tsaD (B9K6Y6)
- Thermotoga petrophila (strain ATCC BAA-488 / DSM 13995 / JCM 10881 / RKU-1): tsaD (A5IKS6)
- Thermotoga sp. (strain RQ2): tsaD (B1LA07)
- Thermus thermophilus (strain ATCC 27634 / DSM 579 / HB8): tsaD (Q5SIW2)
- Thermus thermophilus (strain ATCC BAA-163 / DSM 7039 / HB27): tsaD (Q72J91)
- Thioalkalivibrio sulfidiphilus (strain HL-EbGR7): tsaD (B8GPT9)
- Thiobacillus denitrificans (strain ATCC 25259 / T1): tsaD (Q3SGB3)
- Tolumonas auensis (strain DSM 9187 / NBRC 110442 / TA 4): tsaD (C4LB59)
- Treponema denticola (strain ATCC 35405 / DSM 14222 / CIP 103919 / JCM 8153 / KCTC 15104): tsaD (Q73JV7)
- Treponema pallidum (strain DSM 117211 / Nichols): tsaD (O83686)
- Treponema pallidum subsp. pallidum (strain SS14): tsaD (B2S3R9)
- Trichlorobacter lovleyi (strain ATCC BAA-1151 / DSM 17278 / SZ) (Geobacter lovleyi): tsaD (B3E4U4)
- Trichodesmium erythraeum (strain IMS101): tsaD (Q115B3)
- Trichormus variabilis (strain ATCC 29413 / PCC 7937) (Anabaena variabilis): tsaD (Q3MD34)
- Tropheryma whipplei (strain TW08/27) (Whipple's bacillus): tsaD (Q83I95)
- Tropheryma whipplei (strain Twist) (Whipple's bacillus): tsaD (Q83FV5)
- Ureaplasma parvum serovar 3 (strain ATCC 27815 / 27 / NCTC 11736): tsaD (B1AJ51)
- Ureaplasma parvum serovar 3 (strain ATCC 700970): tsaD (Q9PQ78)
- Ureaplasma urealyticum serovar 10 (strain ATCC 33699 / Western): tsaD (B5ZBQ8)
- Variovorax paradoxus (strain S110): tsaD (C5CT30)
- Verminephrobacter eiseniae (strain EF01-2): tsaD (A1WHJ5)
- Vesicomyosocius okutanii subsp. Calyptogena okutanii (strain HA): tsaD (A5CVM3)
- Vibrio atlanticus (strain LGP32) (Vibrio splendidus (strain Mel32)): tsaD (B7VIH2)
- Vibrio cholerae serotype O1 (strain ATCC 39541 / Classical Ogawa 395 / O395): tsaD (A5F9E8)
- Vibrio cholerae serotype O1 (strain M66-2): tsaD (C3LS11)
- Vibrio parahaemolyticus serotype O3:K6 (strain RIMD 2210633): tsaD (Q87SL5)
- Vibrio vulnificus (strain CMCP6): tsaD (Q8DEG4)
- Vibrio vulnificus (strain YJ016): tsaD (Q7MNZ9)
- Wigglesworthia glossinidia brevipalpis: tsaD (Q8D283)
- Wolbachia pipientis subsp. Culex pipiens (strain wPip): tsaD (B3CLX6)
- Wolbachia pipientis wMel: tsaD (Q73H71)
- Wolbachia sp. subsp. Brugia malayi (strain TRS): tsaD (Q5GT66)
- Wolbachia sp. subsp. Drosophila simulans (strain wRi): tsaD (C0R3B8)
- Wolinella succinogenes (strain ATCC 29543 / DSM 1740 / CCUG 13145 / JCM 31913 / LMG 7466 / NCTC 11488 / FDC 602W) (Vibrio succinogenes): tsaD (Q7M8K5)
- Xanthomonas campestris pv. campestris (strain 8004): tsaD (Q4UPU5)
- Xanthomonas campestris pv. campestris (strain ATCC 33913 / DSM 3586 / NCPPB 528 / LMG 568 / P 25): tsaD (Q8P494)
- Xanthomonas campestris pv. campestris (strain B100): tsaD (B0RXI2)
- Xanthomonas citri pv. citri (strain 306): tsaD (Q8PFV1)
- Xanthomonas euvesicatoria pv. vesicatoria (strain 85-10) (Xanthomonas campestris pv. vesicatoria): tsaD (Q3BNE2)
- Xanthomonas oryzae pv. oryzae (strain KACC10331 / KXO85): tsaD (Q5GV94)
- Xanthomonas oryzae pv. oryzae (strain MAFF 311018): tsaD (Q2NYH1)
- Xanthomonas oryzae pv. oryzae (strain PXO99A): tsaD (B2SLA3)
- Xenopus laevis (African clawed frog): osgep (Q7SYR1)
- Xenopus tropicalis (Western clawed frog) (Silurana tropicalis): osgepl1 (Q0P4K0)
- Xylella fastidiosa (strain 9a5c): tsaD (Q9PG67)
- Xylella fastidiosa (strain M12): tsaD (B0U4B5)
- Xylella fastidiosa (strain M23): tsaD (B2I7X4)
- Xylella fastidiosa (strain Temecula1 / ATCC 700964): tsaD (Q87B17)
- Yarrowia lipolytica (strain CLIB 122 / E 150) (Yeast) (Candida lipolytica): KAE1 (Q6CCZ5)
- Yersinia enterocolitica serotype O:8 / biotype 1B (strain NCTC 13174 / 8081): tsaD (A1JQW9)
- Yersinia pestis: tsaD (Q74RQ9)
- Yersinia pestis (strain Pestoides F): tsaD (A4THT1)
- Yersinia pestis bv. Antiqua (strain Angola): tsaD (A9R7E3)
- Yersinia pestis bv. Antiqua (strain Antiqua): tsaD (Q1C366)
- Yersinia pestis bv. Antiqua (strain Nepal516): tsaD (Q1CME2)
- Yersinia pseudotuberculosis serotype I (strain IP32953): tsaD (Q665U5)
- Yersinia pseudotuberculosis serotype IB (strain PB1/+): tsaD (B2K2I3)
- Yersinia pseudotuberculosis serotype O:1b (strain IP 31758): tsaD (A7FE71)
- Yersinia pseudotuberculosis serotype O:3 (strain YPIII): tsaD (B1JM18)
- Zymomonas mobilis subsp. mobilis (strain ATCC 31821 / ZM4 / CP4): tsaD (Q5NL82)
